# MC4R-MRAP complex

Organism: Homo sapiens
Source: CORUM
Cell line: CHO cells
Purification: coimmunoprecipitation
Reference: PMID 19329486

MRAP and MRAP2 can interact with all 5 melanocortin receptors (MCRs). This interaction results in MC2R surface expression and signaling. In contrast, MRAP and MRAP2 can reduce MC1R, MC3R, MC4R, and MC5R responsiveness to [Nle4,D-Phe7]alpha-melanocyte-stimulating hormone (NDP-MSH) (PMID: 19329486).

Subunits (2):
- MC4R (melanocortin 4 receptor): Melanocortin receptor 4
- MRAP (melanocortin 2 receptor accessory protein): Melanocortin-2 receptor accessory protein

Functions: G protein-coupled receptor signaling pathway
